# hsa-miR-196a-5p

Organism: Homo sapiens
Source: DIANA-TarBase

Experimentally supported targets (198):
ABCC8, ACKR3, ACSM3, AGO2, ANKRD46, APPBP2, ARHGAP21, ARHGAP28, ARRDC3, ASCC3, ATF7IP, ATG16L1, ATG2B, ATP1A1, ATP2B4, ATP6V1F, AXL, B4GALT1, B4GALT4, BACH1, BCL10, BIRC3, BLZF1, BRAF, BRMS1L,
CALM3, CASP3, CBX5, CCND2, CCNJ, CDC50A, CDK2, CDKN1B, CHP1, CKAP2L, CNIH1, CNNM4, COPG1, CSDE1, CWC27, DICER1, DIP2A, DNAJC27, DNPEP, DPM1, DSEL, DST, DUSP2, E2F7, EEIG2,
ELAVL1, ELF2, FAM168A, FBRSL1, FBXO22, FJX1, FLNC, FUCA1, GALNT6, GARS1, GC, GCAT, GLTP, GMFB, GOT2, GPATCH8, GSTK1, GUCY1A1, H3-3B, H3C1, HEATR1, HECTD1, HIPK2, HMGXB4, HOOK3,
HOXB4, HOXB8, HOXC8, IREB2, ITGA3, ITGB1, ITGB8, JAM3, JUNB, KIF18B, KIF5B, KPNA2, LDB2, LPAR1, MAGT1, MAML1, MAML3, MBNL1, MBNL3, MCM3AP, MDC1, MDM2, MEPCE, MGAT4B, MRPL35,
MT-ATP8, MT-CO3, MT-ND4, MTNAP1, MYC, MYO19, MYO5A, MYOF, NAP1L1, NDFIP2, NF1, NOL10, NOTCH2, NT5C2, NUP205, NUP58, OPA1, OTUD6B, P4HTM, PAFAH1B2, PDP1, PFKFB3, PGAM1, PHF8, PLAT,
PLEKHA8, PLK1, PMPCA, POTEG, PPP1CA, PPP2R1A, PPP4C, PROSER1, PRPF8, PSMB6, PSMD11, PSMG2, RALGPS2, RASGRP1, RASSF5, RBPJ, RFC2, RGS17, RHOBTB3, RPL17-C18orf32, RPS2, RPS25, RTL8A, RTL8C, RUFY2,
RUFY3, S1PR1, SDE2, SEC23IP, SELENOK, SERPINE1, SH3GL3, SHOC2, SLC20A1, SLC25A32, SLC66A1, SLC7A11, SMC3, SMIM13, SNTB2, SP100, SRRT, SRSF11, STAG1, STK40, STUB1, STX3, STXBP5, TAF5L, TJP1,
TMEM181, TMOD2, TMPO, TNFRSF11B, TRIM37, TSKU, TSPAN14, TSPYL1, TTC17, TUT4, UBE2W, UGCG, WASL, WDR6, WIPI1, YAF2, YPEL5, ZBTB26, ZNF281, ZNF581, ZNF644, ZNF691, ZSWIM1
